iDPM21RW: Model of Dolosigranulum pigrum 83VPs KB5 (BioModels MODEL2012220003): Lysine biosynthesis - Dolosigranulum pigrum
Organism: Dolosigranulum pigrum
3 reactions and 3 genes.

reaction | equation | compartment | EC | gene rule | PMID
SDPDS: Succinyl-diaminopimelate desuccinylase | H2O + N-Succinyl-LL-2,6-diaminoheptanedioate → LL-2,6-Diaminoheptanedioate + Succinate | cytosol | 3.5.1.18 | WP_112767330.1 or WP_112788291.1 or WP_143333111.1 | -
SDPTA: Succinyldiaminopimelate transaminase | 2-Oxoglutarate + N-Succinyl-LL-2,6-diaminoheptanedioate ⇌ L-Glutamate + N-Succinyl-2-L-amino-6-oxoheptanedioate | cytosol | 2.6.1.17 | - | -
THDPS: Tetrahydrodipicolinate succinylase | H2O + Succinyl-CoA + 2,3,4,5-Tetrahydrodipicolinate → CoA + N-Succinyl-2-L-amino-6-oxoheptanedioate | cytosol | 2.3.1.117 | - | -